Reaction: diphosphate (MNXM11) + an R-2-hydroxy-3-methylpentanoate-methylvaline-phenylalanyl-[acp] (MNXM148166) + H(+) (MNXM1) + AMP (MNXM728294) = an R-2-hydroxy-3-methylpentanoyl-methylvalyl-[acp] (MNXM148498) + ATP (MNXM3) + L-phenylalanine (MNXM741664)
Mass and charge balanced.
Compounds:
- diphosphate (MNXM11; chebi:33019), HO7P2, charge -3, SMILES [H]OP(=O)([O-])OP(=O)([O-])[O-]
- an R-2-hydroxy-3-methylpentanoate-methylvaline-phenylalanyl-[acp] (MNXM148166; metacycM:CPD-17918), C35H55N5O12PS*2, charge -1, SMILES [*]N[C@@H](COP(=O)([O-])OCC(C)(C)[C@@H](O)C(=O)NCCC(=O)NCCSC(=O)[C@H](CC1=CC=CC=C1)NC(=O)[C@H](C(C)C)N(C)C(=O)[C@H](O)C(C)CC)C([*])=O
- H(+) (MNXM1; mnx:PROTON), H, charge 1, SMILES [H+]
- AMP (MNXM728294; chebi:456215), C10H12N5O7P, charge -2, SMILES NC1=NC=NC2=C1N=CN2[C@@H]1O[C@H](COP(=O)([O-])[O-])[C@@H](O)[C@H]1O
- an R-2-hydroxy-3-methylpentanoyl-methylvalyl-[acp] (MNXM148498; metacycM:CPD-17917), C26H46N4O11PS*2, charge -1, SMILES [*]N[C@@H](COP(=O)([O-])OCC(C)(C)[C@@H](O)C(=O)NCCC(=O)NCCSC(=O)[C@H](C(C)C)N(C)C(=O)[C@H](O)C(C)CC)C([*])=O
- ATP (MNXM3; chebi:30616), C10H12N5O13P3, charge -4, SMILES NC1=NC=NC2=C1N=CN2[C@@H]1O[C@H](COP(=O)([O-])OP(=O)([O-])OP(=O)([O-])[O-])[C@@H](O)[C@H]1O
- L-phenylalanine (MNXM741664; chebi:58095), C9H11NO2, charge 0, SMILES [NH3+][C@@H](CC1=CC=CC=C1)C(=O)[O-]

The same reaction in each source database:
- MetaCyc: an R-2-hydroxy-3-methylpentanoyl-methylvalyl-[acp] + ATP + L-phenylalanine => an R-2-hydroxy-3-methylpentanoate-methylvaline-phenylalanyl-[acp] + AMP + diphosphate + H+
- ModelSEED: ATP + L-Phenylalanine + CPD-17917 = PPi + AMP + 2 H+ + CPD-17918

Names: aureobasidin A synthetase
EC numbers: 6.3.2
Source identifiers: MetaCyc RXN-16639, ModelSEED rxn44746
MetaNetX MNXR120258
